bisphenol A
Equus caballus, Comparative Toxicogenomics Database, MeSH C006780

Bisphenol A results in decreased activity of protein:
- CYP19A1 (PMID 17599374)

Interactions in context:
- bisphenol A promotes the reaction [bis(tri-n-butyltin)oxide results in decreased activity of CYP19A1 protein] (PMID 17599374)
- bisphenol A promotes the reaction [Chlordecone results in decreased activity of CYP19A1 protein] (PMID 17599374)
- bisphenol A promotes the reaction [nonylphenol results in decreased activity of CYP19A1 protein] (PMID 17599374)
- bis(tri-n-butyltin)oxide promotes the reaction [bisphenol A results in decreased activity of CYP19A1 protein] (PMID 17599374)
- Chlordecone promotes the reaction [bisphenol A results in decreased activity of CYP19A1 protein] (PMID 17599374)
- nonylphenol promotes the reaction [bisphenol A results in decreased activity of CYP19A1 protein] (PMID 17599374)
